Causal activity model. Organism: Mus musculus.

1. creatine kinase activity, enabled by Ckb [direct assay: PMID 33597756]
   creatine zwitterion => N-phosphocreatinate(2-) [PMID 33597756]
   occurs in: mitochondrion (part of brown adipose tissue) [PMID 33597756]
   part of: futile creatine cycle [PMID 33597756]

2. phosphoamidase activity, enabled by Alpl [direct assay: PMID 33981039]
   N-phosphocreatinate(2-) => creatine zwitterion [PMID 33981039]
   occurs in: mitochondrial membrane (part of brown adipose tissue) [PMID 33981039]
   part of: futile creatine cycle [PMID 33981039]

Gene products: Alpl, Ckb

Model: Futile creatine cycle (Mouse)